Automatic matches of the figure's words to Homo sapiens gene names (unchecked): BTRC

Caption: An illustration of the production of DOI by the recombinant strains of B. subtilis via both engineering of the glycolytic metabolic pathway in the host and expression of codon-optimized artificial DOI synthases. TCA: tricarboxylic acid.
Paper: Enhanced Biosynthesis of 2-Deoxy-scyllo-inosose in Metabolically Engineered Bacillus subtilis Recombinants. Joo Hyun Lim, et al. Front Microbiol. 2018;9:2333. PMC6170601, F1
Pathway figure: An illustration of the production of DOI by the recombinant strains of B
